Regulatory pathway involving lncRNA H19, miR-124-3p and ITGB3 in modulating ectopic endometrial cell proliferation and invasion in endometriosis
The role of long noncoding RNA H19 in gynecological pathologies: Insights into gene regulation and immune modulation (Review). Weijuan Xin, et al. Int J Mol Med. 2023 Aug;52(2). PMC10373120, F5

Regulatory pathway involving lncRNA H19, miR-124-3p and ITGB3 in modulating ectopic endometrial cell proliferation and invasion in endometriosis. lncRNA, long noncoding RNA; miR, microRNA; ITGB3, integrin β3; ACTA2, actin α2

Candidate Homo sapiens genes, from OCR of the figure and alias matching: H19, ITGB3, ACTA2
